Reaction: 4-Fluoro-D-sorbitol + NADP(+) = 4-Fluoro-D-glucose + NADPH
Not balanced or not checked.
Compounds:
- 4-Fluoro-D-sorbitol (MNXM164297; sabiorkM:25285)
- NADP(+) (MNXM5; chebi:58349), C21H25N7O17P3, charge -3, SMILES NC(=O)C1=CC=C[N+]([C@@H]2O[C@H](COP(=O)([O-])OP(=O)([O-])OC[C@H]3O[C@@H](N4C=NC5=C4N=CN=C5N)[C@H](OP(=O)([O-])[O-])[C@@H]3O)[C@@H](O)[C@H]2O)=C1
- 4-Fluoro-D-glucose (MNXM166358; sabiorkM:25234), C6H11FO6, charge 0, SMILES O=C[C@H](O)[C@@H](O)[C@@](O)(F)[C@H](O)CO
- NADPH (MNXM738702; chebi:57783), C21H26N7O17P3, charge -4, SMILES NC(=O)C1=CN([C@@H]2O[C@H](COP(=O)([O-])OP(=O)([O-])OC[C@H]3O[C@@H](N4C=NC5=C4N=CN=C5N)[C@H](OP(=O)([O-])[O-])[C@@H]3O)[C@@H](O)[C@H]2O)C=CC1

The same reaction in each source database:
- SABIO-RK: H+ + NADPH + 4-Fluoro-D-glucose = NADP+ + 4-Fluoro-D-sorbitol

Names: aldose reductase
EC numbers: 1.1.1.21 (aldose reductase)
Source identifiers: SABIO-RK 10364
MetaNetX MNXR129651
